Complex: AMPA receptor complex (anti-GluA2-b)
Species: Rattus norvegicus
Database: CORUM
Description: Native AMPA-type glutamate receptors from brain were shown to appear with heteromultimeric architecture: a defined core with a variable periphery resulting in an apparent molecular mass between 0.6 and 1 MDa.These protein complexes are responsible for a variety of processes in the mammalian brain including fast excitatory neurotransmission, postsynaptic plasticity, or synapse development. In the study, several AMPA receptors were detected, e.g. dependent on the purification conditions. We only included the six protein complexes of this set, which were purified under stringent conditions (solubilization with CL-91) and where more than 50% of the subunits were target knockout-controlled. Since Shisa9 from rat was not available in the UniProt database at the time of annotation, the orthologous protein from homo sapiens was used.
Functions: AMPA glutamate receptor activity; membrane; regulation of synaptic plasticity; synapse organization; synaptic signaling
Cell line: rat brain
Purification: coimmunoprecipitation; blue native page
Reference: PMID 22632720

Subunits (25):
- Abhd6 (abhydrolase domain containing 6, acylglycerol lipase): Monoacylglycerol lipase ABHD6
- Cacng2 (calcium voltage-gated channel auxiliary subunit gamma 2): Voltage-dependent calcium channel gamma-2 subunit
- Cacng3 (calcium voltage-gated channel auxiliary subunit gamma 3): Voltage-dependent calcium channel gamma-3 subunit
- Cacng4 (calcium voltage-gated channel auxiliary subunit gamma 4): Voltage-dependent calcium channel gamma-4 subunit
- Cacng7 (calcium voltage-gated channel auxiliary subunit gamma 7): Voltage-dependent calcium channel gamma-7 subunit
- Cacng8 (calcium voltage-gated channel auxiliary subunit gamma 8): Voltage-dependent calcium channel gamma-8 subunit
- Cnih2 (cornichon family AMPA receptor auxiliary protein 2): Protein cornichon homolog 2
- Cnih3 (cornichon family AMPA receptor auxiliary protein 3): Protein cornichon homolog 3
- Cpt1c (carnitine palmitoyltransferase 1c): Carnitine O-palmitoyltransferase 1, brain isoform
- Frrs1l (ferric-chelate reductase 1-like): DOMON domain-containing protein FRRS1L
- Gria1 (glutamate ionotropic receptor AMPA type subunit 1): Glutamate receptor 1
- Gria2 (glutamate ionotropic receptor AMPA type subunit 2): Glutamate receptor 2
- Gria3 (glutamate ionotropic receptor AMPA type subunit 3): Glutamate receptor 3
- Gria4 (glutamate ionotropic receptor AMPA type subunit 4): Glutamate receptor 4
- Gsg1l (GSG1-like): Germ cell-specific gene 1-like protein
- Lrrtm4 (leucine rich repeat transmembrane neuronal 4): Leucine-rich repeat transmembrane neuronal protein 4
- Nrn1 (neuritin 1): Neuritin
- Olfm1 (olfactomedin 1): Noelin
- Olfm2 (olfactomedin 2): Noelin-2
- Olfm3 (olfactomedin 3): Noelin-3
- Prrt1 (proline-rich transmembrane protein 1): Proline-rich transmembrane protein 1
- Prrt2 (proline-rich transmembrane protein 2): Proline-rich transmembrane protein 2
- Shisa9 (shisa family member 9): Protein shisa-9
- Vwc2 (von Willebrand factor C domain containing 2): Similar to crossveinless 2 CG15671-PA, isoform CRA_a
- Vwc2l (von Willebrand factor C domain containing 2 like): Similar to PSST739 protein (Predicted)
